Butyro-betaine (cpd08306) in ModelSEED biochemistry

formula C8H18NO, charge 1, mass 144.0; SMILES CCCC(=O)C[N+](C)(C)C; InChIKey NFIMAPQYTHEQEY-UHFFFAOYSA-N

KEGG C11459

Formed in:
- H2O [inside] + ATP [inside] + Butyro-betaine [outside] => ADP [inside] + Phosphate [inside] + H+ [inside] + Butyro-betaine [inside] (rxn05193)